superpathway of L-cysteine biosynthesis (fungi)

5 reactions in ModelSEED biochemistry, ordered through shared intermediates.

1. Acetyl-CoA:L-homoserine O-acetyltransferase (rxn01303): Acetyl-CoA + L-Homoserine => CoA + O-Acetyl-L-homoserine. EC 2.3.1.31
2. O-acetyl-L-homoserine:hydrogen sulfide S-(3-amino-3-carboxypropyl)transferase (rxn00952): H2S + O-Acetyl-L-homoserine => Acetate + Homocysteine. EC 2.5.1.49, 4.2.99.10
3. L-serine hydro-lyase (adding homocysteine; L-cystathionine-forming) (rxn15167): L-Serine + Homocysteine <=> H2O + L-Cystathionine. EC 4.2.1.22; dG'0 -6.2 +/- 0.7 kcal/mol (eQuilibrator)
4. L-cystathionine L-homocysteine-lyase (deaminating; pyruvate-forming) (rxn15166): H2O + L-Cystathionine <=> NH3 + Pyruvate + Homocysteine. EC 4.4.1.8; dG'0 -0.5 +/- 0.7 kcal/mol (eQuilibrator)
5. O-Succinyl-L-homoserine succinate-lyase (adding cysteine) (rxn15395): L-Cysteine + O-Succinyl-L-homoserine => Succinate + H+ + L-Cystathionine. EC 2.5.1.48, 4.2.99.9

Classes: L-cysteine Biosynthesis; Proteinogenic Amino Acid Biosynthesis; Amino Acid Biosynthesis

Contained in: superpathway of sulfur amino acid biosynthesis (Saccharomyces cerevisiae)

Contains: homocysteine and cysteine interconversion; L-homocysteine biosynthesis